Complex: CPSF6-EWSR1-ITCH-NUDT21-POLR2A-UBAP2L complex
Species: Homo sapiens
Database: CORUM
Functions: regulation of cytokine production; DNA-templated transcription; RNA processing
Cell line: 293T cells
Purification: pull down
Reference: PMID 16055720

Subunits (6):
- NUDT21 (nudix hydrolase 21): Cleavage and polyadenylation specificity factor subunit 5
- UBAP2L (ubiquitin associated protein 2 like): Ubiquitin-associated protein 2-like
- POLR2A (RNA polymerase II subunit A): DNA-directed RNA polymerase II subunit RPB1
- CPSF6 (cleavage and polyadenylation specific factor 6): Cleavage and polyadenylation specificity factor subunit 6
- ITCH (itchy E3 ubiquitin protein ligase): E3 ubiquitin-protein ligase Itchy homolog
- EWSR1 (EWS RNA binding protein 1): RNA-binding protein EWS
